Pathway figure: The cGAS-STING Signaling Pathway in Lung Cancer Immunotherapy (By figdraw)
Paper: Potential role of lactylation in intrinsic immune pathways in lung cancer. Mengdie Huang, et al. Front Pharmacol. 2025;16(NA). PMC11955616, F2
Automatic matches of the figure's words to Homo sapiens gene names (unchecked): CGAS, TET2, ESYT3, NR1D1, GPR162, WEE1, TBK1, PINX1, SAMHD1, IRF3

Caption: Mechanism of the cGAS-STING Signaling Pathway in Lung Cancer Immunotherapy (By figdraw). When cytosolic double-stranded DNA (dsDNA) is recognized by cyclic GMP-AMP synthase (cGAS), cGAS catalyzes the production of the second messenger molecule, cyclic GMP-AMP (cGAMP). cGAMP activates the STING protein located on the endoplasmic reticulum membrane, which subsequently recruits and phosphorylates the kinase TBK1 and the transcription factor IRF3. Phosphorylated IRF3, together with NF-κB, translocates into the nucleus, initiating the expression of type I interferons (IFNs) and pro-inflammatory cytokines, thereby activating the innate immune response. The activation of this pathway is regulated by multiple factors. Positive regulators include TET2, ESYT3, and NR1D1, which enhance STING signaling and activate the pathway. Small molecules such as GPR162, Rocaglamide (RocA), WEE1, and BIBR1532 directly enhance the function of the cGAS-STING pathway. Conversely, factors such as Flotillin-1, CD73, pINx1, and SAMHD1 inhibit the cGAS-STING pathway
